Relations of Homo sapiens PIGM in KEGG, through Pathway Commons
The pairs below are inferred automatically from reactions and complexes. Any citations are for those, not for the pair itself.

PIGM catalyses a step that follows the step catalysed by DOLPP1; PIGB; PIGV; POMT1.
PIGM catalyses a step that precedes the step catalysed by PIGB; PIGV [PMID 11226175, 15623507, 15635094]; POMT1.